Spata4 (MGI:MGI:1916531)
Organism: Mus musculus
Type: Gene Ontology causal activity model

Other statements:
- Spata4 (located in cytoplasm (part of testis)) [PMID 17662146]